MNXR206722: reaction in the MetaNetX namespace

Reaction: 9R-hydroperoxy(5Z,7E,11Z,14Z)-eicosatetraenoate + L-ascorbate + O2 = monodehydro-L-ascorbate radical + 9,11-cycloperoxy-5-hydroperoxy-6E,14Z-eicosadienoate
Not balanced or not checked.
Compounds:
- 9R-hydroperoxy(5Z,7E,11Z,14Z)-eicosatetraenoate (MNXM10458; chebi:77913), C20H31O4, charge -1, SMILES CCCCC/C=C\C/C=C\C[C@H](/C=C/C=C\CCCC(=O)[O-])OO
- L-ascorbate (MNXM727871; chebi:38290), C6H7O6, charge -1, SMILES O=C1O[C@H]([C@@H](O)CO)C([O-])=C1O
- O2 (MNXM735438; chebi:15379), O2, charge 0, SMILES O=O
- monodehydro-L-ascorbate radical (MNXM1106976; chebi:59513), C6H6O6, charge -1, SMILES [O]C1=C([O-])C(=O)O[C@@H]1[C@@H](O)CO
- 9,11-cycloperoxy-5-hydroperoxy-6E,14Z-eicosadienoate (MNXM1560400; vmhM:CE5534), C20H31O6, charge -1, SMILES CCCCCC=CC[C@H]1C2CC(OO2)[C@@H]1C=C[C@@H](CCCC(=O)[O-])OO

The same reaction in each source database:
- VMH RE3451C: O2 + L-ascorbate + 9-peroxy-5Z,7E,11Z,14Z-eicosatetraenoate => monodehydroascorbate(1-) + 9,11-cycloperoxy-5-hydroperoxy-6E,14Z-eicosadienoate
